Pathway figure: PDP-1 Links the TGFB and IIS Pathways to Regulate Longevity, Development, and Metabolism
Paper: PDP-1 Links the TGF-β and IIS Pathways to Regulate Longevity, Development, and Metabolism. Sri Devi Narasimhan, et al. PLoS Genet. 2011 Apr;7(4):e1001377. PMC3080858, Figure 6
Possible Homo sapiens genes, matched automatically to the figure's text: IGF1, PDP1, PDK1, AKT2, AKT1, SKI

Caption: Top panel: Under favorable environmental conditions, signaling through the TGF-β pathway activates the R-SMAD proteins DAF-8 and DAF-14, which regulate insulin gene expression while antagonizing DAF-3 and DAF-5 function. These insulins may act as agonists and activate IIS, thereby promoting phosphorylation and suppression of DAF-16 activity. In this feed-forward model, the worm undergoes reproductive growth and has a normal life span. Middle panel: PDP-1 negatively regulates TGF-β signaling through dephosphorylation of DAF-8 and DAF-14. Under these conditions, DAF-3 and DAF-5 repress the transcription of agonistic insulins as well as expression of the daf-7 TGF-β ligand and daf-8, leading to further downregulation of the TGF-β pathway. Alternatively, DAF-3 and DAF-5 may promote transcription of potential antagonistic insulins. This results in reduced signaling through the IIS pathway, enhancing DAF-16 nuclear localization. Lower panel: Under low IIS conditions, DAF-16 localization is predominantly nuclear, where it regulates the transcription of hundreds of target genes that act in combination to regulate longevity, stress resistance, dauer formation and the response to stress. Paradoxically, under low IIS conditions, DAF-3 and DAF-5 play opposite roles. DAF-5 is likely to synergize with DAF-16 and modulate the activity of its target genes. DAF-3 acts to antagonize DAF-16, either directly or through suppression of DAF-16 target genes. Therefore, the role of DAF-3 in modulating IIS depends upon the level of signaling through the pathway.
